acyl-CoA hydrolysis

Organisms with evidence: Arabidopsis thaliana
Source: PlantCyc 17.0

Identifier: PWY-5148
Pathway class: Fatty Acid and Lipid Biosynthesis
Expected taxonomic range: Eukaryota; Bacteria; Archaea
References: PMID 14660652

Summary:
Acyl-CoA thioesterase hydrolyzes fatty acyl-CoAs to free fatty acids. In eukaryotes, the enzyme activity has been detected in the cytosol, ER, mitochondrion and peroxisome. In prokaryotes, the enzymes activity is localized in the periplasm and cytosol. The physiological roles of acyl-CoA thioesterase remain unclear. Works in animal and yeast shed some preliminary clue about the involvement of the enzyme in fatty acid oxidation. ACH2 is the first cloned plant acyl-CoA thioesterase[PMID 14660652]. The gene is highly expressed in mature tissues rather than in germinating seedlings where fatty acid beta-oxidation predominantly occurs. It indicates the role of ACH2 is not linked to fatty acid oxidation.

Reaction steps:
1. a 2,3,4-saturated fatty acyl CoA + H2O => a 2,3,4-saturated fatty acid + coenzyme A + H+ (EC 3.1.2.20; THIOESTER-RXN)
   enzyme: acyl-CoA thioesterase [Arabidopsis thaliana], gene not recorded; evidence: PMID 14660652. Note: The recombinant Arabidopsis acyl-CoA thioesterase (encoded by ACH2) hydrolyzes both medium and long chain fatty acyl-CoAs. It has highest activity towards long chain fatty acyl-CoAs. Maximum rates were found with palmitoleoyl-CoA. The enzyme is insensitive to feedback inhibition by free coenzyme A. The ACH2 gene is highly expressed in mature tissues rather than in germinating seedlings where fatty acid beta-oxidation predominantly occurs. It indicates the role of the Arabidopsis ACH2, unlike what was suggested for the animal and yeast homologs, is not linked to fatty acid oxidation.
